Signaling transduction pathway of AMSC differentiation to ECs and negative crosstalk between ERK and JNK
ERK signaling is required for VEGF-A/VEGFR2-induced differentiation of porcine adipose-derived mesenchymal stem cells into endothelial cells. Sami G. Almalki, et al. Stem Cell Res Ther. 2017;8:113. PMC5429549, F7

Signaling transduction pathway of AMSC differentiation to ECs and negative crosstalk between ERK and JNK. ERK receives signals from VEGFR2, and induces the transcription of EC markers during AMSC stimulation for EC differentiation. ERK activation phosphorylates MKP-7 and blocks the JNK signaling pathway. ERK extracellular signal-regulated kinase, VEGF vascular endothelial growth factor, VEGFR2 vascular endothelial growth factor receptor-2, JNK c-Jun NH2-terminal kinase, MKP-7 MAP kinase phosphatase-7, EC endothelial cell
